Intermediates and enzymes of the heme biosynthetic pathway, the types of porphyria associated with altered activity of each enzyme
Acute Hepatic Porphyrias: Current Diagnosis & Management. Karl E. Anderson. Mol Genet Metab. ;128(3):219-227. PMC6911835, F1

Intermediates and enzymes of the heme biosynthetic pathway, the types of porphyria associated with altered activity of each enzyme. The four acute porphyrias are highlighted. Abbreviation: ALAD, δ-aminolevulinic acid dehydratase.

Candidate Homo sapiens genes, from OCR of the figure and alias matching: ALAD
